Network: NAGS deficiency in urea cycle
KEGG network element N00600, Homo sapiens
Type: Variant

Definition
Glu -- NAGS* // NAG // CPS1

Steps
Step 1: The mutant NAGS* fails to convert Glu (L-Glutamate) to NAG (N-Acetyl-L-glutamate).
Step 2: NAG has lost its interaction with CPS1.

Variants
162417v1 (NAGS*)  NAGS deficiency

Metabolites
L-Glutamate (C00025)
N-Acetyl-L-glutamate (C00624)

Genes
NAGS; N-acetylglutamate synthase (GeneID 162417)
CPS1; carbamoyl-phosphate synthase 1 (GeneID 1373)

Network maps
Urea cycle (nt06010)

Diseases
Primary hyperammonemia (Urea cycle disorders) (H01398)
N-acetylglutamate synthase deficiency (H01032)

References
Haberle J et al. Mutation analysis in patients with N-acetylglutamate synthase deficiency. Hum Mutat 21:593-7 (2003) PMID:12754705
